Causal activity model. Organism: Mus musculus.

1. activity of Gpr39 [PMID 38306424]
   is causally upstream of or within inflammatory response [PMID 38306424]
2. activity of Gpr39 [PMID 38306424]
   is causally upstream of or within step 3 (synaptic transmission, glycinergic) [PMID 38306424]
3. synaptic transmission, glycinergic
   occurs in: interneuron [PMID 38306424]
4. activity of Gpr39 [PMID 38306424]
   occurs in: interneuron [PMID 38306424]
5. activity of Gpr39 [PMID 38306424]
   occurs in: spinal cord [PMID 38306424]
6. activity of Gpr39 [PMID 38306424]
   occurs in: inhibitory synapse [PMID 38306424]
7. activity of Gpr39 [PMID 38306424]
   is causally upstream of or within response to pain [PMID 38306424]
8. activity of Gpr39 [PMID 38306424]
   is causally upstream of or within protein phosphorylation [PMID 38306424]
9. signaling receptor binding, enabled by Gpr39 [PMID 38306424]

Gene products: Gpr39

Model: Gpr39 mouse PMID:38306424